ORC5-ORC1 complex

Organism: Homo sapiens

Subunits
Origin recognition complex subunit 1 (ORC1, UniProt Q13415). Component of the origin recognition complex (ORC) that binds origins of replication. DNA-binding is ATP-dependent. The DNA sequences that define origins of replication have not been identified yet. ORC is required to assemble the pre-replication complex necessary to initiate DNA replication.
Origin recognition complex subunit 5 (ORC5, UniProt O43913). Component of the origin recognition complex (ORC) that binds origins of replication. DNA-binding is ATP-dependent. The specific DNA sequences that define origins of replication have not been identified yet. ORC is required to assemble the pre-replication complex necessary to initiate DNA replication.